Matsuoka2003_VentricularCells_SinoatrialNodePacemaker (BioModels MODEL1006230058)

Publication: PMID 12877767

This a model from the article:
Role of individual ionic current systems in ventricular cells hypothesized by a model study.
Matsuoka S, Sarai N, Kuratomi S, Ono K, Noma A. Jpn J Physiol 2003 Apr;53(2):105-23 12877767 ,
Abstract:
Individual ion channels or exchangers are described with a common set of equations for both the sinoatrial node pacemaker and ventricular cells. New experimental data are included, such as the new kinetics of the inward rectifier K+ channel, delayed rectifier K+ channel, and sustained inward current. The gating model of Shirokov et al. (J Gen Physiol 102: 1005-1030, 1993) is used for both the fast Na+ and L-type Ca2+ channels. When combined with a contraction model (Negroni and Lascano: J Mol Cell Cardiol 28: 915-929, 1996), the experimental staircase phenomenon of contraction is reconstructed. The modulation of the action potential by varying the external Ca2+ and K+ concentrations is well simulated. The conductance of I(CaL) dominates membrane conductance during the action potential so that an artificial increase of I(to), I(Kr), I(Ks), or I(KATP) magnifies I(CaL) amplitude. Repolarizing current is provided sequentially by I(Ks), I(Kr), and I(K1). Depression of ATP production results in the shortening of action potential through the activation of I(KATP). The ratio of Ca2+ released from SR over Ca2+ entering via I(CaL) (Ca2+ gain = approximately 15) in excitation-contraction coupling well agrees with the experimental data. The model serves as a predictive tool in generating testable hypotheses.
This model was taken from the CellML repository and automatically converted to SBML.
The original model was: Matsuoka S, Sarai N, Kuratomi S, Ono K, Noma A. (2003) - version=1.0
The original CellML model was created by:
Penny Noble
The University of Oxford


Rules and equations
- d(Vm_membrane)/dt = (-(i_tot + i_ext)) / Cm
- d(Nai)/dt = (-i_net_Na) / (F * Vi)
- d(Ki)/dt = (-(i_net_K + i_ext)) / (F * Vi)
- d(Ca_Total_internal_ion_concentrations)/dt = (-(i_net_Ca - i_SR_U - i_RyR - i_SR_L)) / (2 * F * Vi) + dCaidt
- d(ATPi)/dt = ProducingRate_Max * (Adenosine_Total - ATPi) + dATPdt - i_NaK / (F * Vi) + i_SR_U / (4 * F * Vi)
- d(p_RP_Na)/dt = p_AP_Na * k_AP_RP_sodium_current_voltage_dependent_gate + p_RI_Na * k_RI_RP_sodium_current_voltage_dependent_gate - p_RP_Na * (k_RP_RI_sodium_current_voltage_dependent_gate + k_RP_AP_sodium_current_voltage_dependent_gate)
- d(p_AP_Na)/dt = p_RP_Na * k_RP_AP_sodium_current_voltage_dependent_gate + p_AI_Na * k_AI_AP_sodium_current_voltage_dependent_gate - p_AP_Na * (k_AP_RP_sodium_current_voltage_dependent_gate + k_AP_AI_sodium_current_voltage_dependent_gate)
- d(p_AI_Na)/dt = p_RI_Na * k_RI_AI_sodium_current_voltage_dependent_gate + p_AP_Na * k_AP_AI_sodium_current_voltage_dependent_gate - p_AI_Na * (k_AI_RI_sodium_current_voltage_dependent_gate + k_AI_AP_sodium_current_voltage_dependent_gate)
- d(y_sodium_current_ultra_slow_gate)/dt = alpha_y_sodium_current_ultra_slow_gate * (1 - y_sodium_current_ultra_slow_gate) - beta_y_sodium_current_ultra_slow_gate * y_sodium_current_ultra_slow_gate
- d(p_RP_CaL)/dt = p_AP_CaL * k_AP_RP_L_type_Ca_channel_voltage_dependent_gate + p_RI_CaL * k_RI_RP_L_type_Ca_channel_voltage_dependent_gate - p_RP_CaL * (k_RP_RI_L_type_Ca_channel_voltage_dependent_gate + k_RP_AP_L_type_Ca_channel_voltage_dependent_gate)
- d(p_AP_CaL)/dt = p_RP_CaL * k_RP_AP_L_type_Ca_channel_voltage_dependent_gate + p_AI_CaL * k_AI_AP_L_type_Ca_channel_voltage_dependent_gate - p_AP_CaL * (k_AP_RP_L_type_Ca_channel_voltage_dependent_gate + k_AP_AI_L_type_Ca_channel_voltage_dependent_gate)
- d(p_AI_CaL)/dt = p_RI_CaL * k_RI_AI_L_type_Ca_channel_voltage_dependent_gate + p_AP_CaL * k_AP_AI_L_type_Ca_channel_voltage_dependent_gate - p_AI_CaL * (k_AI_RI_L_type_Ca_channel_voltage_dependent_gate + k_AI_AP_L_type_Ca_channel_voltage_dependent_gate)
- d(p_U)/dt = p_C * k_C_U + p_UCa * k_UCa_U - p_U * (k_UUCa_Ca + k_U_C)
- d(p_UCa)/dt = p_U * k_UUCa_Ca + p_CCa * k_CCa_UCa - p_UCa * (k_UCa_CCa + k_UCa_U)
- d(p_C)/dt = p_CCa * k_CCa_C + p_U * k_U_C - p_C * (k_C_U + k_C_CCa * Cacm * p_AP_CaL)
- d(y_L_type_Ca_channel_ultra_slow_gate)/dt = alpha_y_L_type_Ca_channel_ultra_slow_gate * (1 - y_L_type_Ca_channel_ultra_slow_gate) - beta_y_L_type_Ca_channel_ultra_slow_gate * y_L_type_Ca_channel_ultra_slow_gate
- d(y1_T_type_Ca_channel_y1_gate)/dt = alpha_y1_T_type_Ca_channel_y1_gate * (1 - y1_T_type_Ca_channel_y1_gate) - beta_y1_T_type_Ca_channel_y1_gate * y1_T_type_Ca_channel_y1_gate
- d(y2_T_type_Ca_channel_y2_gate)/dt = alpha_y2_T_type_Ca_channel_y2_gate * (1 - y2_T_type_Ca_channel_y2_gate) - beta_y2_T_type_Ca_channel_y2_gate * y2_T_type_Ca_channel_y2_gate
- d(y_time_independent_potassium_current_y_gate)/dt = alpha_y_time_independent_potassium_current_y_gate * (1 - y_time_independent_potassium_current_y_gate) - beta_y_time_independent_potassium_current_y_gate * y_time_independent_potassium_current_y_gate
- d(y1_rapid_time_dependent_potassium_current_y1_gate)/dt = alpha_y1_rapid_time_dependent_potassium_current_y1_gate * (1 - y1_rapid_time_dependent_potassium_current_y1_gate) - beta_y1_rapid_time_dependent_potassium_current_y1_gate * y1_rapid_time_dependent_potassium_current_y1_gate
- d(y2_rapid_time_dependent_potassium_current_y2_gate)/dt = alpha_y2_rapid_time_dependent_potassium_current_y2_gate * (1 - y2_rapid_time_dependent_potassium_current_y2_gate) - beta_y2_rapid_time_dependent_potassium_current_y2_gate * y2_rapid_time_dependent_potassium_current_y2_gate
- d(y3)/dt = alpha_y3 * (1 - y3) - beta_y3 * y3
- d(y1_slow_time_dependent_potassium_current_y1_gate)/dt = alpha_y1_slow_time_dependent_potassium_current_y1_gate * (1 - y1_slow_time_dependent_potassium_current_y1_gate) - beta_y1_slow_time_dependent_potassium_current_y1_gate * y1_slow_time_dependent_potassium_current_y1_gate
- d(y2_slow_time_dependent_potassium_current_y2_gate)/dt = alpha_y2_slow_time_dependent_potassium_current_y2_gate * (1 - y2_slow_time_dependent_potassium_current_y2_gate) - beta_y2_slow_time_dependent_potassium_current_y2_gate * y2_slow_time_dependent_potassium_current_y2_gate
- d(y1_transient_outward_current_y1_gate)/dt = alpha_y1_transient_outward_current_y1_gate * (1 - y1_transient_outward_current_y1_gate) - beta_y1_transient_outward_current_y1_gate * y1_transient_outward_current_y1_gate
- d(y2_transient_outward_current_y2_gate)/dt = alpha_y2_transient_outward_current_y2_gate * (1 - y2_transient_outward_current_y2_gate) - beta_y2_transient_outward_current_y2_gate * y2_transient_outward_current_y2_gate
- d(y_sodium_calcium_exchanger_y_gate)/dt = alpha_y_sodium_calcium_exchanger_y_gate * (1 - y_sodium_calcium_exchanger_y_gate) - beta_y_sodium_calcium_exchanger_y_gate * y_sodium_calcium_exchanger_y_gate
- d(y_sodium_potassium_pump_y_gate)/dt = alpha_y_sodium_potassium_pump_y_gate * (1 - y_sodium_potassium_pump_y_gate) - beta_y_sodium_potassium_pump_y_gate * y_sodium_potassium_pump_y_gate
- d(y_SR_calcium_pump_y_gate)/dt = alpha_y_SR_calcium_pump_y_gate * (1 - y_SR_calcium_pump_y_gate) - beta_y_SR_calcium_pump_y_gate * y_SR_calcium_pump_y_gate
- d(p_open_RyR)/dt = p_close_RyR * k1_RyR_channel - p_open_RyR * k2_RyR_channel
- d(p_close_RyR)/dt = k3_RyR_channel * (1 - (p_open_RyR + p_close_RyR)) - (k1_RyR_channel + k4_RyR_channel) * p_close_RyR
- d(Ca_Total_Ca_concentrations_in_SR)/dt = (i_SR_T - i_RyR) / (2 * F * V_rel)
- d(Caup)/dt = (-i_SR_U - i_SR_T - i_SR_L) / (2 * F * V_up)
- d(pCa)/dt = Q_b - Q_a
- d(pCaCB)/dt = Q_a - Q_r - Q_d2
- d(pCB)/dt = Q_r - Q_d - Q_d1
- d(X)/dt = B * (h - h_c)
- i_ext = {stim_amplitude if time >= stim_start and time <= stim_end and time - stim_start - floor((time - stim_start) / stim_period) * stim_period <= stim_duration; otherwise 0}
- b1_internal_ion_concentrations = CMDN_max - Ca_Total_internal_ion_concentrations + K_mCMDN
- c1_internal_ion_concentrations = K_mCMDN * Ca_Total_internal_ion_concentrations
- Cai_internal_ion_concentrations = (sqrt(b1_internal_ion_concentrations^2 + 4 * c1_internal_ion_concentrations) - b1_internal_ion_concentrations) / 2
- CF_Na = {-Nao if Vm_membrane = 0; otherwise F * Vm_membrane / (R * T) * (Nai - Nao * exp((-F) * Vm_membrane / (R * T))) / (1 - exp((-F) * Vm_membrane / (R * T)))}
- CF_Ca_constant_field_equations = {-Cao if Vm_membrane = 0; otherwise 2 * F * Vm_membrane / (R * T) * (Cai_internal_ion_concentrations - Cao * exp((-2) * F * Vm_membrane / (R * T))) / (1 - exp((-2) * F * Vm_membrane / (R * T)))}
- CF_K = {Ki if Vm_membrane = 0; otherwise F * Vm_membrane / (R * T) * (Ki - Ko * exp((-F) * Vm_membrane / (R * T))) / (1 - exp((-F) * Vm_membrane / (R * T)))}
- i_Na = i_Na_Na + i_Na_K
- i_Na_Na = P_Na * CF_Na * p_AP_Na * y_sodium_current_ultra_slow_gate
- i_Na_K = 0.1 * P_Na * CF_K * p_AP_Na * y_sodium_current_ultra_slow_gate
- p_RI_Na = 1 - p_RP_Na - p_AP_Na - p_AI_Na
- k_RP_AP_sodium_current_voltage_dependent_gate = 1 / (0.1027 * exp((-Vm_sodium_current_voltage_dependent_gate) / 8) + 0.25 * exp((-Vm_sodium_current_voltage_dependent_gate) / 50))
- k_AP_RP_sodium_current_voltage_dependent_gate = 1 / (26 * exp(Vm_sodium_current_voltage_dependent_gate / 17) + 0.02 * exp(Vm_sodium_current_voltage_dependent_gate / 800))
- k_AP_AI_sodium_current_voltage_dependent_gate = 1 / (0.8 * exp((-Vm_sodium_current_voltage_dependent_gate) / 400))
- k_AI_RI_sodium_current_voltage_dependent_gate = 1 / (1300 * exp(Vm_sodium_current_voltage_dependent_gate / 20) + 0.04 * exp(Vm_sodium_current_voltage_dependent_gate / 800))
- k_RI_AI_sodium_current_voltage_dependent_gate = 1 / (0.0001027 * exp((-Vm_sodium_current_voltage_dependent_gate) / 8) + 5 * exp((-Vm_sodium_current_voltage_dependent_gate) / 400))
- k_RP_RI_sodium_current_voltage_dependent_gate = 0.01 / (1 + k_AI_AP_sodium_current_voltage_dependent_gate * k_AP_RP_sodium_current_voltage_dependent_gate * k_RI_AI_sodium_current_voltage_dependent_gate / (k_AP_AI_sodium_current_voltage_dependent_gate * k_RP_AP_sodium_current_voltage_dependent_gate * k_AI_RI_sodium_current_voltage_dependent_gate))
- k_RI_RP_sodium_current_voltage_dependent_gate = 0.01 - k_RP_RI_sodium_current_voltage_dependent_gate
- alpha_y_sodium_current_ultra_slow_gate = 1 / (9e+09 * exp(Vm_sodium_current_ultra_slow_gate / 5) + 8000 * exp(Vm_sodium_current_ultra_slow_gate / 100))
- beta_y_sodium_current_ultra_slow_gate = 1 / (0.014 * exp((-Vm_sodium_current_ultra_slow_gate) / 5) + 4000 * exp((-Vm_sodium_current_ultra_slow_gate) / 100))
- i_Ca_L = i_CaL_Na + i_CaL_Ca + i_CaL_K
- i_CaL_Ca = P_CaL * CF_Ca_constant_field_equations * p_open_CaL
- i_CaL_Na = 1.85e-05 * P_CaL * CF_Na * p_open_CaL
- i_CaL_K = 0.000365 * P_CaL * CF_K * p_open_CaL
- p_open_CaL = p_AP_CaL * (p_U + p_UCa) * y_L_type_Ca_channel_ultra_slow_gate / (1 + (1.4 / ATPi)^3)
- p_RI_CaL = 1 - p_AP_CaL - p_RP_CaL - p_AI_CaL
- k_RP_AP_L_type_Ca_channel_voltage_dependent_gate = 1 / (0.27 * exp((-Vm_L_type_Ca_channel_voltage_dependent_gate) / 5.9) + 1.5 * exp((-Vm_L_type_Ca_channel_voltage_dependent_gate) / 65))
- k_AP_RP_L_type_Ca_channel_voltage_dependent_gate = 1 / (480 * exp(Vm_L_type_Ca_channel_voltage_dependent_gate / 7) + 2.2 * exp(Vm_L_type_Ca_channel_voltage_dependent_gate / 65))
- k_RI_AI_L_type_Ca_channel_voltage_dependent_gate = 1 / (0.0018 * exp((-Vm_L_type_Ca_channel_voltage_dependent_gate) / 7.4) + 2 * exp((-Vm_L_type_Ca_channel_voltage_dependent_gate) / 100))
- k_AI_RI_L_type_Ca_channel_voltage_dependent_gate = 1 / (2200000 * exp(Vm_L_type_Ca_channel_voltage_dependent_gate / 7.4) + 11 * exp(Vm_L_type_Ca_channel_voltage_dependent_gate / 100))
- k_RP_RI_L_type_Ca_channel_voltage_dependent_gate = 0.04 / (1 + k_AI_AP_L_type_Ca_channel_voltage_dependent_gate * k_AP_RP_L_type_Ca_channel_voltage_dependent_gate * k_RI_AI_L_type_Ca_channel_voltage_dependent_gate / (k_AP_AI_L_type_Ca_channel_voltage_dependent_gate * k_RP_AP_L_type_Ca_channel_voltage_dependent_gate * k_AI_RI_L_type_Ca_channel_voltage_dependent_gate))
- k_RI_RP_L_type_Ca_channel_voltage_dependent_gate = 0.04 - k_RP_RI_L_type_Ca_channel_voltage_dependent_gate
- iCaL = 0.0676 * CF_Ca_L_type_Ca_channel_Ca_dependent_gate
- CaDiadic_L_type_Ca_channel_Ca_dependent_gate = iCaL * p_open_CaL
- Cacm = Cai_L_type_Ca_channel_Ca_dependent_gate - 0.3 * iCaL
- CaEffC = Cacm * p_AP_CaL
- CaEffU = CaEffC + Cai_L_type_Ca_channel_Ca_dependent_gate * (1 - p_AP_CaL)
- k_UUCa_Ca = k_U_UCa * CaEffU
- k_CCCa_Ca = k_C_CCa * CaEffC
- p_CCa = 1 - p_C - p_U - p_UCa
- k_UCa_U = k_CCa_C * k_C_U * k_U_UCa * k_UCa_CCa / (k_U_C * k_C_CCa * k_CCa_UCa)
- alpha_y_L_type_Ca_channel_ultra_slow_gate = 1 / (250000 * exp(Vm_L_type_Ca_channel_ultra_slow_gate / 9) + 58 * exp(Vm_L_type_Ca_channel_ultra_slow_gate / 65))
- beta_y_L_type_Ca_channel_ultra_slow_gate = 1 / (1800 * exp((-Vm_L_type_Ca_channel_ultra_slow_gate) / 14) + 66 * exp((-Vm_L_type_Ca_channel_ultra_slow_gate) / 65))
- i_Ca_T = P_CaT * CF_Ca_constant_field_equations * y1_T_type_Ca_channel_y1_gate * y2_T_type_Ca_channel_y2_gate
- alpha_y1_T_type_Ca_channel_y1_gate = 1 / (0.019 * exp((-Vm_T_type_Ca_channel_y1_gate) / 5.6) + 0.82 * exp((-Vm_T_type_Ca_channel_y1_gate) / 250))
- beta_y1_T_type_Ca_channel_y1_gate = 1 / (40 * exp(Vm_T_type_Ca_channel_y1_gate / 6.3) + 1.5 * exp(Vm_T_type_Ca_channel_y1_gate / 10000))
- alpha_y2_T_type_Ca_channel_y2_gate = 1 / (62000 * exp(Vm_T_type_Ca_channel_y2_gate / 10.1) + 30 * exp(Vm_T_type_Ca_channel_y2_gate / 3000))
- beta_y2_T_type_Ca_channel_y2_gate = 1 / (0.0006 * exp((-Vm_T_type_Ca_channel_y2_gate) / 6.7) + 1.2 * exp((-Vm_T_type_Ca_channel_y2_gate) / 25))
- i_K1 = g_K1 * (Vm_membrane - E_K_time_independent_potassium_current) * (fO4 + fO3 + fO2) * y_time_independent_potassium_current_y_gate
- E_K_time_independent_potassium_current = R * T / F * ln(Ko / Ki)
- g_K1 = P_K1_0 * Cm * (Ko / 5.4)^0.4
- fB = mu / (mu + lambda)
- fO = lambda / (mu + lambda)
- fO2 = 2 * fO^2 * fB^2
- fO3 = 8 / 3 * fO^3 * fB
- fO4 = fO^4
- mu = 0.75 * exp(0.035 * (Vm_membrane - E_K_time_independent_potassium_current - 10)) / (1 + exp(0.015 * (Vm_membrane - E_K_time_independent_potassium_current - 140)))
- lambda = 3 * exp((-0.048) * (Vm_membrane - E_K_time_independent_potassium_current - 10)) * (1 + exp(0.064 * (Vm_membrane - E_K_time_independent_potassium_current - 38))) / (1 + exp(0.03 * (Vm_membrane - E_K_time_independent_potassium_current - 70)))
- alpha_y_time_independent_potassium_current_y_gate = 1 / (8000 * exp((Vm_time_independent_potassium_current_y_gate - E_K_time_independent_potassium_current - 97) / 8.5) + 7 * exp((Vm_time_independent_potassium_current_y_gate - E_K_time_independent_potassium_current - 97) / 300))
- beta_y_time_independent_potassium_current_y_gate = fO^4 * 1 / (0.00014 * exp((-(Vm_time_independent_potassium_current_y_gate - E_K_time_independent_potassium_current - 97)) / 9.1) + 0.2 * exp((-(Vm_time_independent_potassium_current_y_gate - E_K_time_independent_potassium_current - 97)) / 500))
- i_Kr = g_Kr * (Vm_membrane - E_K_time_independent_potassium_current) * (0.6 * y1_rapid_time_dependent_potassium_current_y1_gate + 0.4 * y2_rapid_time_dependent_potassium_current_y2_gate) * y3
- g_Kr = P_Kr * Cm * (Ko / 5.4)^0.2
- alpha_y1_rapid_time_dependent_potassium_current_y1_gate = 1 / (20 * exp((-Vm_rapid_time_dependent_potassium_current_y1_gate) / 11.5) + 5 * exp((-Vm_rapid_time_dependent_potassium_current_y1_gate) / 300))
- beta_y1_rapid_time_dependent_potassium_current_y1_gate = 1 / (160 * exp(Vm_rapid_time_dependent_potassium_current_y1_gate / 28) + 200 * exp(Vm_rapid_time_dependent_potassium_current_y1_gate / 1000)) + 1 / (2500 * exp(Vm_rapid_time_dependent_potassium_current_y1_gate / 20))
- alpha_y2_rapid_time_dependent_potassium_current_y2_gate = 1 / (200 * exp((-Vm_rapid_time_dependent_potassium_current_y2_gate) / 13) + 20 * exp((-Vm_rapid_time_dependent_potassium_current_y2_gate) / 300))
- beta_y2_rapid_time_dependent_potassium_current_y2_gate = 1 / (1600 * exp(Vm_rapid_time_dependent_potassium_current_y2_gate / 28) + 2000 * exp(Vm_rapid_time_dependent_potassium_current_y2_gate / 1000)) + 1 / (10000 * exp(Vm_rapid_time_dependent_potassium_current_y2_gate / 20))
- alpha_y3 = 1 / (10 * exp(Vm_rapid_time_dependent_potassium_current_y3_gate / 17) + 2.5 * exp(Vm_rapid_time_dependent_potassium_current_y3_gate / 300))
- beta_y3 = 1 / (0.35 * exp((-Vm_rapid_time_dependent_potassium_current_y3_gate) / 17) + 2 * exp((-Vm_rapid_time_dependent_potassium_current_y3_gate) / 150))
- i_Ks = i_Ks_Na + i_Ks_K
- i_Ks_K = P_Ks_K * CF_K * y1_slow_time_dependent_potassium_current_y1_gate^2 * (0.9 * y2_slow_time_dependent_potassium_current_y2_gate + 0.1)
- i_Ks_Na = P_Ks_Na * CF_Na * y1_slow_time_dependent_potassium_current_y1_gate^2 * (0.9 * y2_slow_time_dependent_potassium_current_y2_gate + 0.1)
- alpha_y1_slow_time_dependent_potassium_current_y1_gate = 1 / (85 * exp((-Vm_slow_time_dependent_potassium_current_y1_gate) / 10.5) + 370 * exp((-Vm_slow_time_dependent_potassium_current_y1_gate) / 62))
- beta_y1_slow_time_dependent_potassium_current_y1_gate = 1 / (1450 * exp(Vm_slow_time_dependent_potassium_current_y1_gate / 20) + 260 * exp(Vm_slow_time_dependent_potassium_current_y1_gate / 100))
- alpha_y2_slow_time_dependent_potassium_current_y2_gate = 3.7 * Cai_slow_time_dependent_potassium_current_y2_gate
- i_to = i_to_Na + i_to_K
- i_to_K = P_to_K * CF_K * y1_transient_outward_current_y1_gate^3 * y2_transient_outward_current_y2_gate
- i_to_Na = P_to_Na * CF_Na * y1_transient_outward_current_y1_gate^3 * y2_transient_outward_current_y2_gate
- alpha_y1_transient_outward_current_y1_gate = 1 / (11 * exp((-Vm_transient_outward_current_y1_gate) / 28) + 0.2 * exp((-Vm_transient_outward_current_y1_gate) / 400))
- beta_y1_transient_outward_current_y1_gate = 1 / (4.4 * exp(Vm_transient_outward_current_y1_gate / 16) + 0.2 * exp(Vm_transient_outward_current_y1_gate / 500))
- alpha_y2_transient_outward_current_y2_gate = 0.0038 * exp((-(Vm_transient_outward_current_y2_gate + 13.5)) / 11.3) / (1 + 0.051335 * exp((-(Vm_transient_outward_current_y2_gate + 13.5)) / 11.3))
- beta_y2_transient_outward_current_y2_gate = 0.0038 * exp((Vm_transient_outward_current_y2_gate + 13.5) / 11.3) / (1 + 0.067083 * exp((Vm_transient_outward_current_y2_gate + 13.5) / 11.3))
- i_bNSC = i_bNSC_K + i_bNSC_Na
- i_bNSC_K = 0.4 * P_bNSC * CF_K
- i_bNSC_Na = P_bNSC * CF_Na
- i_Kpl = {P_Kpl * CF_K * 13.0077 if Vm_membrane = -3; otherwise P_Kpl * CF_K * (Vm_membrane + 3) / (1 - exp((-(Vm_membrane + 3)) / 13))}
- P_Kpl = 0.00011 * (Ko / 5.4)^0.16
- i_lCa = i_lCa_K + i_lCa_Na
- i_lCa_K = P_lCa * CF_K * p_open_background_lCa_current
- i_lCa_Na = P_lCa * CF_Na * p_open_background_lCa_current
- p_open_background_lCa_current = 1 / (1 + (0.0012 / Cai_internal_ion_concentrations)^3)
- i_KATP = gamma * (Vm_membrane - E_K_time_independent_potassium_current) * p_open_background_KATP_current
- gamma = P_KATP * N * (Ko / 1)^0.24
- p_open_background_KATP_current = 0.8 / (1 + (ATPi / 0.1)^2)
- i_Cab = P_Cab * CF_Ca_constant_field_equations
- i_NaCa = P_NaCa * Cm * 1 * (k1_sodium_calcium_exchanger * p_E1Na_sodium_calcium_exchanger * y_sodium_calcium_exchanger_y_gate - k2_sodium_calcium_exchanger * p_E2Na_sodium_calcium_exchanger * (1 - y_sodium_calcium_exchanger_y_gate))
- p_E1Na_sodium_calcium_exchanger = 1 / (1 + (Km_Nai_sodium_calcium_exchanger / Nai)^3 * (1 + Cai_internal_ion_concentrations / Km_Cai))
- p_E2Na_sodium_calcium_exchanger = 1 / (1 + (Km_Nao_sodium_calcium_exchanger / Nao)^3 * (1 + Cao / Km_Cao))
- p_E1Ca_sodium_calcium_exchanger = 1 / (1 + Km_Cai / Cai_internal_ion_concentrations * (1 + (Nai / Km_Nai_sodium_calcium_exchanger)^3))
- p_E2Ca_sodium_calcium_exchanger = 1 / (1 + Km_Cao / Cao * (1 + (Nao / Km_Nao_sodium_calcium_exchanger)^3))
- k1_sodium_calcium_exchanger = 1 * exp(Partition * F * Vm_membrane / (R * T))
- k2_sodium_calcium_exchanger = 1 * exp((Partition - 1) * F * Vm_membrane / (R * T))
- alpha_y_sodium_calcium_exchanger_y_gate = k2_sodium_calcium_exchanger * p_E2Na_sodium_calcium_exchanger + k4_sodium_calcium_exchanger * p_E2Ca_sodium_calcium_exchanger
- beta_y_sodium_calcium_exchanger_y_gate = k1_sodium_calcium_exchanger * p_E1Na_sodium_calcium_exchanger + k3_sodium_calcium_exchanger * p_E1Ca_sodium_calcium_exchanger
- i_NaK = P_NaK * Cm * 1 * (k1_sodium_potassium_pump * p_E1Na_sodium_potassium_pump * y_sodium_potassium_pump_y_gate - k2_sodium_potassium_pump * p_E2Na_sodium_potassium_pump * (1 - y_sodium_potassium_pump_y_gate))
- p_E1Na_sodium_potassium_pump = 1 / (1 + (Km_Nai_sodium_potassium_pump / Nai)^1.06 * (1 + (Ki / Km_Ki)^1.12))
- p_E2Na_sodium_potassium_pump = 1 / (1 + (Km_Nao_sodium_potassium_pump / Nao_Eff)^1.06 * (1 + (Ko / Km_Ko)^1.12))
- p_E1K = 1 / (1 + (Km_Ki / Ki)^1.12 * (1 + (Nai / Km_Nai_sodium_potassium_pump)^1.06))
- p_E2K = 1 / (1 + (Km_Ko / Ko)^1.12 * (1 + (Nao_Eff / Km_Nao_sodium_potassium_pump)^1.06))
- k1_sodium_potassium_pump = 0.37 / (1 + Km_ATP_sodium_potassium_pump / ATPi)
- Nao_Eff = Nao * exp((-0.82) * F * Vm_membrane / (R * T))
- alpha_y_sodium_potassium_pump_y_gate = k2_sodium_potassium_pump * p_E2Na_sodium_potassium_pump + k4_sodium_potassium_pump * p_E2K
- beta_y_sodium_potassium_pump_y_gate = k1_sodium_potassium_pump * p_E1Na_sodium_potassium_pump + k3_sodium_potassium_pump * p_E1K
- i_SR_U = i_max * 1 * (k1_SR_calcium_pump * p_E1Ca_SR_calcium_pump * y_SR_calcium_pump_y_gate - k2_SR_calcium_pump * p_E2Ca_SR_calcium_pump * (1 - y_SR_calcium_pump_y_gate))
- p_E1Ca_SR_calcium_pump = 1 / (1 + Km_CaSR / Caup)
- p_E2Ca_SR_calcium_pump = 1 / (1 + Km_CaCyto / Cai_internal_ion_concentrations)
- p_E1 = 1 - p_E1Ca_SR_calcium_pump
- p_E2 = 1 - p_E2Ca_SR_calcium_pump
- k2_SR_calcium_pump = 1 / (1 + Km_ATP_SR_calcium_pump / ATPi)
- alpha_y_SR_calcium_pump_y_gate = k2_SR_calcium_pump * p_E2Ca_SR_calcium_pump + k4_SR_calcium_pump * p_E2
- beta_y_SR_calcium_pump_y_gate = k1_SR_calcium_pump * p_E1Ca_SR_calcium_pump + k3_SR_calcium_pump * p_E1
- i_RyR = P_RyR * (Carel - Cai_internal_ion_concentrations) * p_open_RyR
- k1_RyR_channel = 280000 * (Cai_internal_ion_concentrations / 1)^2 + Diadid_Factor * CaDiadic_RyR_channel
- k2_RyR_channel = 0.08 / (1 + 0.36 / Carel)
- k3_RyR_channel = 0.000377 * (Carel / 1)^2
- i_SR_T = P_SR_T * (Caup - Carel)
- i_SR_L = P_SR_L * (Caup - Cai_internal_ion_concentrations)
- b1_Ca_concentrations_in_SR = CSQN_max - Ca_Total_Ca_concentrations_in_SR + K_mCSQN
- c1_Ca_concentrations_in_SR = K_mCSQN * Ca_Total_Ca_concentrations_in_SR
- Carel = (sqrt(b1_Ca_concentrations_in_SR^2 + 4 * c1_Ca_concentrations_in_SR) - b1_Ca_concentrations_in_SR) / 2
- h = L - X
- p = 1 - pCa - pCaCB - pCB
- Q_b = Y_1 * Cai_internal_ion_concentrations * p - Z_1 * pCa
- EffFraction = exp((-20) * (L - L_a)^2)
- Q_a = Y_2 * pCa * EffFraction - Z_2 * pCaCB
- Q_r = Y_3 * pCaCB - Z_3 * pCB * Cai_internal_ion_concentrations
- Q_d = Y_4 * pCB
- Q_d1 = Y_d * X^2 * pCB
- Q_d2 = Y_d * X^2 * pCaCB
- dCaidt = T_t * (Q_d2 + Q_r - Q_b)
- dATPdt = (-0.4) * pCaCB * T_t
- CBBound = T_t * (pCaCB + pCB)
- NewCBF = ForceFactor * CBBound
- ForceEcomp = KForceEC * (ZeroForceEL - L)^5 + KForceLinearEc * (ZeroForceEL - L)
- ForceCB = NewCBF * h
- ForceExt = -ForceEcomp + ForceCB
- i_tot = i_Na + i_Ca_L + i_Ca_T + i_K1 + i_Kr + i_Ks + i_to + i_I + i_NaK + i_NaCa
- i_I = i_bNSC + i_Cab + i_Kpl + i_lCa + i_KATP
- i_net_Na = i_Na_Na + i_Ks_Na + i_to_Na + i_CaL_Na + i_bNSC_Na + i_lCa_Na + 3 * i_NaK + 3 * i_NaCa
- i_net_K = i_K1 + i_Kr + i_to_K + i_KATP + i_Ks_K + i_Na_K + i_CaL_K + i_bNSC_K + i_lCa_K + i_Kpl - 2 * i_NaK
- i_net_Ca = i_CaL_Ca + i_Ca_T + i_Cab - 2 * i_NaCa

Parameters
Vm_membrane (Vm) = -85.9575; R = 8.3143; T = 310; F = 96.4867; Cm = 132; stim_start = 50; stim_end = 1e+06; stim_period = 400; stim_duration = 2; stim_amplitude = -4000; Nao = 140; Cao = 1.8
Ko = 5.4; Nai = 4.92576; Ki = 143.184; Vi = 8000; CMDN_max = 0.05; K_mCMDN = 0.00238; Ca_Total_internal_ion_concentrations (Ca_Total) = 0.000401802; ATPi = 4.6571; ProducingRate_Max = 0.003; Adenosine_Total = 5; P_Na = 2860; p_AP_Na = 1.77965e-05
p_RP_Na = 0.355641; p_AI_Na = 0.40286; k_AI_AP_sodium_current_voltage_dependent_gate (k_AI_AP) = 8.75e-05; time_sodium_current_voltage_dependent_gate (time); Vm_sodium_current_voltage_dependent_gate (Vm); y_sodium_current_ultra_slow_gate (y) = 0.586189; Vm_sodium_current_ultra_slow_gate (Vm); time_sodium_current_ultra_slow_gate (time); P_CaL = 8712; p_AP_CaL = 1.5445e-06; p_RP_CaL = 0.996848; p_AI_CaL = 0.000877325
k_AP_AI_L_type_Ca_channel_voltage_dependent_gate (k_AP_AI) = 0.004; k_AI_AP_L_type_Ca_channel_voltage_dependent_gate (k_AI_AP) = 0.001; time_L_type_Ca_channel_voltage_dependent_gate (time); Vm_L_type_Ca_channel_voltage_dependent_gate (Vm); p_U = 0.172465; p_UCa = 6.09825e-05; p_C = 0.425075; k_CCa_UCa = 0.0003; k_UCa_CCa = 0.35; k_C_U = 0.143; k_U_C = 0.35; k_U_UCa = 6.954
k_CCa_C = 0.0042; k_C_CCa = 6.954; time_L_type_Ca_channel_Ca_dependent_gate (time); Vm_L_type_Ca_channel_Ca_dependent_gate (Vm); Cai_L_type_Ca_channel_Ca_dependent_gate (Cai); CF_Ca_L_type_Ca_channel_Ca_dependent_gate (CF_Ca); y_L_type_Ca_channel_ultra_slow_gate (y) = 0.998527; Vm_L_type_Ca_channel_ultra_slow_gate (Vm); time_L_type_Ca_channel_ultra_slow_gate (time); P_CaT = 612; y1_T_type_Ca_channel_y1_gate (y1) = 1.68827e-05; Vm_T_type_Ca_channel_y1_gate (Vm)
time_T_type_Ca_channel_y1_gate (time); y2_T_type_Ca_channel_y2_gate (y2) = 0.858535; Vm_T_type_Ca_channel_y2_gate (Vm); time_T_type_Ca_channel_y2_gate (time); P_K1_0 = 1.146; y_time_independent_potassium_current_y_gate (y) = 0.608057; Vm_time_independent_potassium_current_y_gate (Vm); time_time_independent_potassium_current_y_gate (time); P_Kr = 0.00864; y1_rapid_time_dependent_potassium_current_y1_gate (y1) = 0.00183399; Vm_rapid_time_dependent_potassium_current_y1_gate (Vm); E_K_rapid_time_dependent_potassium_current_y1_gate (E_K)
time_rapid_time_dependent_potassium_current_y1_gate (time); y2_rapid_time_dependent_potassium_current_y2_gate (y2) = 0.204431; Vm_rapid_time_dependent_potassium_current_y2_gate (Vm); E_K_rapid_time_dependent_potassium_current_y2_gate (E_K); time_rapid_time_dependent_potassium_current_y2_gate (time); y3 = 0.967888; Vm_rapid_time_dependent_potassium_current_y3_gate (Vm); E_K_rapid_time_dependent_potassium_current_y3_gate (E_K); time_rapid_time_dependent_potassium_current_y3_gate (time); P_Ks_K = 5.04; P_Ks_Na = 0.2016; y1_slow_time_dependent_potassium_current_y1_gate (y1) = 0.0973879
Vm_slow_time_dependent_potassium_current_y1_gate (Vm); time_slow_time_dependent_potassium_current_y1_gate (time); y2_slow_time_dependent_potassium_current_y2_gate (y2) = 0.0974535; beta_y2_slow_time_dependent_potassium_current_y2_gate (beta_y2) = 0.004444; Cai_slow_time_dependent_potassium_current_y2_gate (Cai); Vm_slow_time_dependent_potassium_current_y2_gate (Vm); time_slow_time_dependent_potassium_current_y2_gate (time); P_to_K = 0.033; P_to_Na = 0.00297; y1_transient_outward_current_y1_gate (y1) = 0.000795688; Vm_transient_outward_current_y1_gate (Vm); time_transient_outward_current_y1_gate (time)
y2_transient_outward_current_y2_gate (y2) = 0.999913; Vm_transient_outward_current_y2_gate (Vm); time_transient_outward_current_y2_gate (time); P_bNSC = 0.385; P_lCa = 0.11; P_KATP = 0.0236; N = 2333; P_Cab = 0.04; k3_sodium_calcium_exchanger (k3) = 1; k4_sodium_calcium_exchanger (k4) = 1; Km_Nai_sodium_calcium_exchanger (Km_Nai) = 8.75; Km_Nao_sodium_calcium_exchanger (Km_Nao) = 87.5
Km_Cai = 0.00138; Km_Cao = 1.38; P_NaCa = 6.81; Partition = 0.32; y_sodium_calcium_exchanger_y_gate (y) = 0.989179; time_sodium_calcium_exchanger_y_gate (time); k2_sodium_potassium_pump (k2) = 0.04; k3_sodium_potassium_pump (k3) = 0.01; k4_sodium_potassium_pump (k4) = 0.165; Km_Nai_sodium_potassium_pump (Km_Nai) = 4.05; Km_Nao_sodium_potassium_pump (Km_Nao) = 69.8; Km_Ki = 32.88
Km_Ko = 0.258; Km_ATP_sodium_potassium_pump (Km_ATP) = 0.094; P_NaK = 21; y_sodium_potassium_pump_y_gate (y) = 0.591075; time_sodium_potassium_pump_y_gate (time); k1_SR_calcium_pump (k1) = 0.01; k3_SR_calcium_pump (k3) = 1; k4_SR_calcium_pump (k4) = 0.01; Km_CaSR = 0.08; Km_CaCyto = 0.0008; Km_ATP_SR_calcium_pump (Km_ATP) = 0.1; i_max = 162500
y_SR_calcium_pump_y_gate (y) = 0.461084; time_SR_calcium_pump_y_gate (time); P_RyR = 62000; k4_RyR_channel (k4) = 0.000849; p_open_RyR = 0.000343144; p_close_RyR = 0.191352; Diadid_Factor = -150; CaDiadic_RyR_channel (CaDiadic); P_SR_T = 386; P_SR_L = 459; Ca_Total_Ca_concentrations_in_SR (Ca_Total) = 9.45574; Caup = 2.61171
V_rel = 160; V_up = 400; CSQN_max = 10; K_mCSQN = 0.8; pCa = 0.024909; pCaCB = 0.00199015; pCB = 0.000429418; T_t = 0.07; Y_1 = 39; Y_2 = 0.0039; Y_3 = 0.03; Y_4 = 0.12
Y_d = 0.027; Z_1 = 0.03; Z_2 = 0.0039; Z_3 = 1560; L_a = 1.17; L = 0.96238; X = 0.957375; KForceEC = 140000; ZeroForceEL = 0.97; KForceLinearEc = 200; ForceFactor = 1.8e+06; B = 1.2
h_c = 0.005